EC 2.7.7.4: sulfate adenylyltransferase (BRENDA) (part 2 of 6)
Reaction: ATP + sulfate = diphosphate + adenylyl sulfate

Protein in Rattus norvegicus: studied in [Yu 1989, Peck 1974, Renosto 1990, Burnell 1978, Geller 1987]
Reaction and mechanism in Rattus norvegicus: ATP + sulfate = diphosphate + adenylyl sulfate (sequential bi-bi reaction with ATP being the first substrate bound and adenylysulfate the last product released) [Burnell 1978]
Natural substrates and products in Rattus norvegicus: ATP + sulfate <=> diphosphate + adenylylsulfate (first enzyme of the two-step sulfate activation sequence) [Yu 1989]
Substrates and products in Rattus norvegicus: ATP + chromate <=> diphosphate + adenylyl chromate [Yu 1989]; ATP + CrO42- -> AMP + adenylyl-chromate (product: followed by nonenzymatic reaction of adenylylmolybdate with H2O to AMP and molybdate) [Yu 1989]; ATP + molybdate <=> diphosphate + adenylyl molybdate [Yu 1989]; ATP + MoO42- -> AMP + adenylylmolybdate [Yu 1989]; ATP + selenate <=> diphosphate + adenylyl selenate [Yu 1989]; ATP + SeO42- -> AMP + adenylylselenate (20% of the activity with SO42-; product: reaction is followed by nonenzymatic reaction of adenylylselenate with H2O to AMP and SeO42-) [Yu 1989]; ATP + sulfate <=> diphosphate + adenylylsulfate [Yu 1989, Peck 1974, Renosto 1990, Burnell 1978, Geller 1987]; ATP + sulfate <=> diphosphate + adenylyl sulfate [Yu 1989]; ATP + tungstate <=> diphosphate + adenylyl tungstate [Yu 1989]; ATP + WO42- -> AMP + adenylyl-wolframate (product: followed by nonenzymatic reaction of adenylyl-WO42- with H2O to AMP and WO42-) [Yu 1989]; ATP + CrO42- -> AMP + adenylyl-chromate (the ATP-sulfurylase catalyzes the hydrolysis of ATP to AMP and diphosphate in presence of MoO42-, CrO42-, WO42- or SO32-. The rate of the reaction with MoO42- is almost 100fold faster than the rate with sulfate) [Peck 1974]; ATP + MoO42- -> AMP + adenylylmolybdate (the ATP-sulfurylase catalyzes the hydrolysis of ATP to AMP and diphosphate in presence of MoO42-, CrO42-, WO42- or SO32-. The rate of the reaction with MoO42- is almost 100fold faster than the rate with sulfate) [Peck 1974]; ATP + WO42- -> AMP + adenylyl-wolframate (the ATP-sulfurylase catalyzes the hydrolysis of ATP to AMP and diphosphate in presence of MoO42-, CrO42-, WO42- or SO32-. The rate of the reaction with MoO42- is almost 100fold faster than the rate with sulfate) [Peck 1974]; ATP + SeO42- -> AMP + adenylylselenate [Burnell 1978]; enzyme catalyzes ATP-diphosphate exchange reaction. The enzyme does notto catalyze the incorporation of diphosphate into ATP in the absence of SO42-. The enzyme catalyzes SeO42dependent ATP-diphosphate exchange [Burnell 1978]
Metals and ions in Rattus norvegicus: Mg2+ [Peck 1974]; Mn2+ (divalent cation required, Mn2+ is optimal for mammals) [Peck 1974]; Zn2+ [Peck 1974]; Mg2+ (formation of ATP from diphosphate and adenylylsulfate is absolutely dependent upon the presence of Mg2+) [Burnell 1978]; Ca2+ (50-60% of the activity with Mg2+) [Geller 1987]; Co2+ (50-60% of the activity with Mg2+) [Geller 1987]; Mg2+ (Mg2+ is the most efficient divalent cation, Km: 0.122 mM) [Geller 1987]; Mn2+ (84% of the activity with Mg2+) [Geller 1987]; Zn2+ (50-60% of the activity with Mg2+) [Geller 1987]
Inhibitors (-) in Rattus norvegicus: ClO3- (competitive with SO42- and apparently uncompetitive with respect to MgATP2-) [Yu 1989]; ClO4- (competitive with SO42- and apparently uncompetitive with respect to MgATP2-) [Yu 1989]; diphosphate (mixed-type inhibitor with respect to both MgATP2- and MoO42-) [Yu 1989]; FSO3- (competitive with SO42- and apparently uncompetitive with respect to MgATP2-) [Yu 1989]; NO3- (competitive with SO42- and apparently uncompetitive with respect to MgATP2-) [Yu 1989]; S2O32- (noncompetitive mixed-type inhibition with respect to MgATP2-) [Yu 1989]; FSO3- [Renosto 1990]; S2O32- [Renosto 1990]; ADP (linear competitive inhibitor with respect to SO42-, uncompetitive with respect to ATP) [Burnell 1978]; AMP (linear competitive inhibitor with respect to SO42-, uncompetitive with respect to ATP) [Burnell 1978]; ATP (product inhibitor in formation of ATP from diphosphate and adenylylsulfate) [Burnell 1978]; ClO3- [Burnell 1978]; ClO4- (linear competitive inhibitor with respect to SO42- and uncompetitive with respect to ATP) [Burnell 1978]; EDTA (inhibits due to chelation of Mg2+) [Burnell 1978]; NEM (10 mM, inhibits reaction with diphosphate and adenylylsulfate) [Burnell 1978]; NO3- (linear competitive inhibitor with respect to SO42- and uncompetitive with respect to ATP) [Burnell 1978]; PCMB (5 mM, inhibits reaction with diphosphate and adenylylsulfate) [Burnell 1978]; SeO42- [Burnell 1978]; SO42- (product inhibitor in formation of ATP from diphosphate and adenylylsulfate) [Burnell 1978]; Hg2+ [Geller 1987]
Ki in Rattus norvegicus: 0.001 mM for diphosphate (pH 8.0, 30°C, at 20 mM SO42- and 5 mM excess Mg2+) [Yu 1989]; 0.033 mM for ClO3- (pH 8.0, 30°C) [Yu 1989]; 0.28 mM for ClO4- (pH 8.0, 30°C) [Yu 1989]; 0.5 mM for FSO3- (pH 8.0, 30°C) [Yu 1989]; 1.13 mM for S2O32- (pH 8.0, 30°C) [Yu 1989]; 1.2 mM for NO3- (pH 8.0, 30°C) [Yu 1989]; 0.06 mM for ADP (pH 7.8, 37°C) [Burnell 1978]; 0.25 mM for ClO3- (pH 7.8, 37°C) [Burnell 1978]; 0.5 mM for SeO42- (pH 7.8, 37°C) [Burnell 1978]; 0.6 mM for AMP (pH 7.8, 37°C) [Burnell 1978]; 2.2 mM for NO3- (pH 7.8, 37°C) [Burnell 1978]
KM in Rattus norvegicus: 0.012 mM for ATP (30°C, pH 8.0, reaction with CrO42-) [Yu 1989]; 0.012 mM for ATP (ATP in form of MgATP2-) [Yu 1989]; 0.019 mM for ATP (30°C, pH 8.0, reaction with SeO42-) [Yu 1989]; 0.019 mM for ATP (ATP in form of MgATP2-) [Yu 1989]; 0.1 mM for SeO42- (30°C, pH 8.0) [Yu 1989]; 0.12 mM for CrO42- (30°C, pH 8.0) [Yu 1989]; 0.13 mM for ATP (30°C, pH 8.0, reaction with MoO42-) [Yu 1989]; 0.13 mM for ATP (ATP in form of MgATP2-) [Yu 1989]; 0.18 mM for SO42- (30°C, pH 8.0) [Yu 1989]; 0.21 mM for ATP (30°C, pH 8.0, reaction with SO42-) [Yu 1989]; 0.21 mM for ATP (ATP in form of MgATP2-) [Yu 1989]; 0.24 mM for MoO42- (30°C, pH 8.0) [Yu 1989]; 0.27 mM for ATP (30°C, pH 8.0, reaction with WO42-) [Yu 1989]; 0.27 mM for ATP (ATP in form of MgATP2-) [Yu 1989]; 0.47 mM for WO42- (30°C, pH 8.0) [Yu 1989]; 0.018 mM for diphosphate (pH 7.8, 37°C) [Burnell 1978]; 0.025 mM for adenylylsulfate (pH 7.8, 37°C) [Burnell 1978]; 0.38 mM for ATP (pH 7.8, 37°C) [Burnell 1978]; 0.61 mM for SeO42- (pH 7.8, 37°C, SeO42dependent ATP-diphosphate exchange reaction) [Burnell 1978]; 2.5 mM for SO42- (pH 7.8, 37°C, exchange reaction) [Burnell 1978]; 3.2 mM for SO42- (pH 7.8, 37°C, formation of adenylylsulfate) [Burnell 1978]; 0.00162 mM for adenosine 5'-phosphosulfate [Geller 1987]; 0.0389 mM for diphosphate (pH 7.8, 37°C) [Geller 1987]
Specific activity in Rattus norvegicus: 14.2 µmol/min/mg [Yu 1989]; 2.1 µmol/min/mg [Burnell 1978]; 2.953 µmol/min/mg [Geller 1987]
Localisation in Rattus norvegicus: cytosol [Yu 1989]
Source tissue in Rattus norvegicus: liver [Yu 1989, Peck 1974, Burnell 1978]; chondrosarcoma cell [Geller 1987]
Post-translational modification in Rattus norvegicus: lipoprotein [Burnell 1978]
Subunits in Rattus norvegicus: dimer (2 * 62000, SDS-PAGE) [Yu 1989]; x * 62000, SDS-PAGE [Renosto 1990]; x * 35000-37000, SDS-PAGE [Geller 1987]
Molecular weight in Rattus norvegicus: 62000 Da (2 * 62000, SDS-PAGE) [Yu 1989]; 122000 Da (gel filtration) [Yu 1989]; 62000 Da (x * 62000, SDS-PAGE) [Renosto 1990]; 410000 Da (gel filtration) [Burnell 1978]; 160000 Da (non-denaturing PAGE) [Geller 1987]; 260000 Da (gel filtration) [Geller 1987]
pH optimum in Rattus norvegicus: 7-9 (Tris-MES buffer) [Yu 1989]; 7.8-8 (0.1 M phosphate buffer) [Burnell 1978]; 7-7.4 [Geller 1987]
pH range in Rattus norvegicus: 7-7.4 [Geller 1987]
Temperature optimum in Rattus norvegicus: 46 °C (bimodal temperature optima: 46°C and 52-54°C) [Geller 1987]
Temperature range in Rattus norvegicus: 35-60 °C (35°C: about 40% of maximal activity, 60°C: about 35% of maximal activity) [Geller 1987]
pH stability in Rattus norvegicus: 7.8 (unstable in Tris, diethylbarbiturate, glycine, triethanolamine and bicarbonate buffer, but stable in phosphate buffers of the same pH) [Burnell 1978]
Stability in Rattus norvegicus: 5°C, enzyme solution with 5-10 mg/ml, stable for several months [Burnell 1978]
Oxidation stability in Rattus norvegicus: not stable to freezing and thawing [Burnell 1978]

Protein in Spinacia oleracea: studied in [Peck 1974, Renosto 1990, Shaw 1972, Renosto 1993]
Substrates and products in Spinacia oleracea: ATP + CrO42- -> AMP + adenylyl-chromate (the ATP-sulfurylase catalyzes the hydrolysis of ATP to AMP and diphosphate in presence of MoO42-, CrO42-, WO42- or SO32-. The rate of the reaction with MoO42- is almost 100fold faster than the rate with sulfate) [Peck 1974]; ATP + MoO42- -> AMP + adenylylmolybdate (the ATP-sulfurylase catalyzes the hydrolysis of ATP to AMP and diphosphate in presence of MoO42-, CrO42-, WO42- or SO32-. The rate of the reaction with MoO42- is almost 100fold faster than the rate with sulfate) [Peck 1974]; ATP + sulfate <=> diphosphate + adenylylsulfate [Peck 1974, Renosto 1990, Shaw 1972, Renosto 1993]; ATP + WO42- -> AMP + adenylyl-wolframate (the ATP-sulfurylase catalyzes the hydrolysis of ATP to AMP and diphosphate in presence of MoO42-, CrO42-, WO42- or SO32-. The rate of the reaction with MoO42- is almost 100fold faster than the rate with sulfate) [Peck 1974]; ATP + SeO42- -> AMP + adenylylselenate [Shaw 1972]; dATP + SO42- -> diphosphate + deoxyadenylylsulfate [Shaw 1972]; sulfate is the only form of sulfur that catalyzes diphosphate-ATP exchange. The enzyme catalyzes diphosphate-dATP exchange. Selenate catalyzes diphosphate-ATP exchange, but no AMP is formed. Molybdate does not catalyze diphosphate-ATP exchange but AMP is formed [Shaw 1972]; ATP + fluorophosphate <=> diphosphate + adenylyl fluorophosphate [Renosto 1993]; ATP + FPO32- -> ? [Renosto 1993]; ATP + molybdate <=> diphosphate + adenylyl molybdate [Renosto 1993]; ATP + MoO42- -> AMP + adenylylmolybdate [Renosto 1993]; ATP + sulfate <=> diphosphate + adenylyl sulfate [Renosto 1993]
Metals and ions in Spinacia oleracea: Mg2+ [Peck 1974]; Co2+ (Mg2+ or Co2+ required) [Shaw 1972]; Mg2+ (Mg2+ or Co2+ required) [Shaw 1972]
Inhibitors (-) in Spinacia oleracea: 3'-phosphoadenosine-5'-phosphate [Renosto 1990, Renosto 1993]; 3'-phosphoadenosine-5'-phosphosulfate [Renosto 1990]; 3',5'-adenosine diphosphate [Renosto 1993]; adenosine 5'-monosulfate [Renosto 1993]; adenosine 5'-phosphoramidate [Renosto 1993]; adenosine 5'-phosphosulfate (inhibits molybdolysis) [Renosto 1993]; ADP [Renosto 1993]; AMP [Renosto 1993]; beta-fluoro-adenosine 5'-phosphosulfate [Renosto 1993]; beta-methylene-adenosine 5'-phosphosulfate [Renosto 1993]; NAD+ [Renosto 1993]
Ki in Spinacia oleracea: 0.000057 mM for 3'-phosphoadenosine-5'-phosphosulfate (pH 8.0, 30°C, competitive with MgATP2-, at 0.1 mM MoO42-) [Renosto 1990]; 0.00007 mM for 3'-phosphoadenosine-5'-phosphosulfate (pH 8.0, 30°C, competitive with MoO42-, at 0.05 mM MoO42-) [Renosto 1990]; 0.00007 mM for adenosine 5'-phosphosulfate (pH 8.0, 30°C, molybdolysis) [Renosto 1993]; 0.0025 mM for beta-methylene-adenosine 5'-phosphosulfate (pH 8.0, 30°C, ATP synthesis) [Renosto 1993]; 0.003 mM for beta-methylene-adenosine 5'-phosphosulfate (pH 8.0, 30°C, molybdolysis) [Renosto 1993]; 0.0047 mM for beta-fluoro-adenosine 5'-phosphosulfate (pH 8.0, 30°C, synthesis of ATP) [Renosto 1993]; 0.005 mM for beta-fluoro-adenosine 5'-phosphosulfate (pH 8.0, 30°C, molybdolysis) [Renosto 1993]; 0.087 mM for ADP (pH 8.0, 30°C, synthesis of ATP) [Renosto 1993]; 0.165 mM for AMP (pH 8.0, 30°C, synthesis of AMP) [Renosto 1993]; 0.24 mM for adenosine 5'-phosphoramidate (pH 8.0, 30°C, synthesis of AMP) [Renosto 1993]; 0.25 mM for adenosine 5'-monosulfate (pH 8.0, 30°C, molybdolysis) [Renosto 1993]; 0.35 mM for 3',5'-adenosine diphosphate (pH 8.0, 30°C, synthesis of ATP) [Renosto 1993]; 0.42 mM for adenosine 5'-monosulfate (pH 8.0, 30°C, synthesis of ATP) [Renosto 1993]; 0.9 mM for NAD+ (pH 8.0, 30°C, synthesis of ATP) [Renosto 1993]; 1.3 mM for 3',5'-adenosine diphosphate (pH 8.0, 30°C, molybdolysis) [Renosto 1993]; 2.5 mM for NAD+ (pH 8.0, 30°C, molybdolysis) [Renosto 1993]
KM in Spinacia oleracea: 0.35 mM for ATP (pH 7.8, 35°C) [Shaw 1972]; 0.84 mM for dATP (pH 7.8, 35°C) [Shaw 1972]; 1 mM for SeO42- (pH 7.8, 35°C) [Shaw 1972]; 3.1 mM for SO42- (pH 7.8, 35°C) [Shaw 1972]; 0.00053 mM for adenosine 5'-phosphosulfate (pH 8.0, 30°C, cytosolic enzyme) [Renosto 1993]; 0.0037 mM for adenosine 5'-phosphosulfate (pH 8.0, 30°C, chloroplastic enzyme) [Renosto 1993]; 0.017 mM for diphosphate (pH 8.0, 30°C, cytosolic enzyme) [Renosto 1993]; 0.045 mM for ATP (pH 8.0, 30°C, chloroplastic enzyme, reaction with MoO42-) [Renosto 1993]; 0.045 mM for ATP (ATP in form of MgATP2-) [Renosto 1993]; 0.046 mM for ATP (pH 8.0, 30°C, chloroplastic enzyme, reaction with SO42-) [Renosto 1993]; 0.046 mM for ATP (ATP in form of MgATP2-) [Renosto 1993]; 0.1 mM for diphosphate (pH 8.0, 30°C, chloroplastic enzyme) [Renosto 1993]; 0.15 mM for ATP (pH 8.0, 30°C, cytosolic enzyme, reaction with MoO42-) [Renosto 1993]; 0.15 mM for ATP (ATP in form of MgATP2-) [Renosto 1993]; 0.24 mM for ATP (pH 8.0, 30°C, cytosolic enzyme) [Renosto 1993]; 0.24 mM for ATP (ATP in form of MgATP2-) [Renosto 1993]; 0.25 mM for SO42- (pH 8.0, 30°C, chloroplastic enzyme, reaction with SO42-) [Renosto 1993]; 0.32 mM for MoO42- (pH 8.0, 30°C, chloroplastic enzyme) [Renosto 1993]; 0.36 mM for MoO42- (pH 8.0, 30°C, cytosolic enzyme) [Renosto 1993]; 0.5 mM for ATP (pH 8.0, 30°C, chloroplastic enzym, reaction with FPO32-) [Renosto 1993]; 0.5 mM for ATP (ATP in form of MgATP2-) [Renosto 1993]; 0.87 mM for SO42- (cytosolic enzyme) [Renosto 1993]; 0.87 mM for SO42- (pH 8.0, 30°C) [Renosto 1993]; 1.3 mM for FPO32- (pH 8.0, 30°C, chloroplastic enzyme) [Renosto 1993]
Specific activity in Spinacia oleracea: 247 µmol/min/mg (cytosolic enzyme) [Renosto 1993]; 267 µmol/min/mg (chloroplastic enzyme) [Renosto 1993]
Localisation in Spinacia oleracea: chloroplast [Renosto 1993]; cytosol [Renosto 1993]
Source tissue in Spinacia oleracea: leaf [Shaw 1972, Renosto 1993]
Subunits in Spinacia oleracea: x * 48000, SDS-PAGE [Renosto 1990]; tetramer (4 * 49000, chloroplastic enzyme, SDS-PAGE) [Renosto 1993]; tetramer (4 * 50000, cytosolic enzyme, SDS-PAGE) [Renosto 1993]
Molecular weight in Spinacia oleracea: 48000 Da (x * 48000, SDS-PAGE) [Renosto 1990]; 49000 Da (4 * 49000, chloroplastic enzyme, SDS-PAGE) [Renosto 1993]; 50000 Da (4 * 50000, cytosolic enzyme, SDS-PAGE) [Renosto 1993]; 170000 Da (gel filtration) [Renosto 1993]
pH optimum in Spinacia oleracea: 7.5-9 [Shaw 1972]; 8 [Renosto 1993]
pH range in Spinacia oleracea: 7.2-8.5 (about 90% of maximal activity at pH 7.2 and pH 8.5) [Renosto 1993]
Thermal stability in Spinacia oleracea: 75 °C (1 min, complete loss of activity) [Shaw 1972]
Storage in Spinacia oleracea: -15°C, stable for at least 4 months [Shaw 1972]
Purification in Spinacia oleracea: a chloroplastic and a cytosolic enzyme form [Renosto 1993]

Protein in Arabidopsis thaliana: APS2 (Q43870) (APS2; isozyme ATPS2, gene At1g19920 or APS2) [Bohrer 2014]; APS3 (O23324), APS2 (Q43870), APS1 (Q9LIK9), APS4 (Q9S7D8) (APS3 (O23324): APS3; gene APS3; APS2 (Q43870): APS2; gene APS2; APS1 (Q9LIK9): APS1; gene APS1; APS4 (Q9S7D8): APS4; gene APS4) [Anjum 2015]; APS1 (Q9LIK9) (isozyme atps1) [Herrmann 2014]; APS1 (Q9LIK9) (isozyme ATPS1, gene atps1 or At3g22890) [Koprivova 2013]; APS1 (Q9LIK9) [Kumar 2019]
Natural substrates and products in Arabidopsis thaliana: ATP + sulfate -> diphosphate + adenylyl sulfate [Bohrer 2014, Anjum 2015, Herrmann 2014, Koprivova 2013]; diphosphate + adenylyl sulfate <=> ATP + sulfate [Herrmann 2014, Koprivova 2013]
Cofactors in Arabidopsis thaliana: ATP [Bohrer 2014, Anjum 2015]
Metals and ions in Arabidopsis thaliana: Mg2+ (required) [Bohrer 2014, Anjum 2015, Herrmann 2014]
Activators (+) in Arabidopsis thaliana: the enzyme responds to sulfate starvation, increased cadmium level, increased salinity, and infection by Phytopthorainfestans and/or Botrytiscinerea, but not to increased light irradiation [Anjum 2015]
Specific activity in Arabidopsis thaliana: 0.072 µmol/min/mg (recombinant ATPS1 mutant G342D, pH 8.0, 25°C) [Herrmann 2014]; 0.121 µmol/min/mg (recombinant ATPS1 mutant G56S, pH 8.0, 25°C) [Herrmann 2014]; 0.135 µmol/min/mg (recombinant ATPS1 mutant E169A, pH 8.0, 25°C) [Herrmann 2014]; 0.135 µmol/min/mg (recombinant ATPS1 mutant L122V, pH 8.0, 25°C) [Herrmann 2014]; 0.14 µmol/min/mg (recombinant ATPS1 mutant T198A, pH 8.0, 25°C) [Herrmann 2014]; 0.14 µmol/min/mg (recombinant ATPS1 mutant V43N, pH 8.0, 25°C) [Herrmann 2014]; 0.145 µmol/min/mg (recombinant wild-type enzyme ATPS1 and mutant A337S, pH 8.0, 25°C) [Herrmann 2014]; 0.247 µmol/min/mg (recombinant ATPS1 mutant V316F, pH 8.0, 25°C) [Herrmann 2014]
Function in Arabidopsis thaliana: metabolism (molecular mechanisms differentiating sulfate assimilation pathways in plastids and cytosol in plants, overview) [Bohrer 2014]; metabolism (as the first committed step of S-assimilation, ATP-sulfurylase (ATP-S) catalyzes sulfate activation and yields the activated high-energy compound adenosine-5'-phosphosulfate that is reduced to sulfide and incorporated into cysteine. In turn, cysteine acts as a precursor or donor of reduced S for arange of S-compounds such as methionine, glutathione (GSH), homo-GSH,and phytochelatins. Schematic representation of pathway of sulfate assimilation, reaction catalyzed by ATP-sulfurylase (ATP-S), and its regulation by major factors. Transcription regulation of Arabidopsis thaliana APS genes by external factors, detailed overview) [Anjum 2015]; physiological function (S-compound-mediated role of enzyme ATP-S in plant stress tolerance, ATP-S-intrinsic regulation by major S-compounds, overview. Sulfur stands fourth in the list of major plant nutrients after N, P, and K, and its importance is being increasingly emphasized in agriculture and plant stress tolerance, because S-deficiency in agricultural-soils is becoming widespread globally. Plant harbored-S is metabolically inert and is of no significance if it is not efficiently assimilated into physiologically/biochemically exploitable organic forms that is performed by the process of S-assimilation involving the ATP-sulfurylase) [Anjum 2015]; metabolism (ATP sulfurylase plays a critical role in the plant sulfur assimilation pathway by catalyzing its first committed step via the energetically unfavorable formation of APS. ATP sulfurylase synthesizes adenosine 5'-phosphosulfate (APS) from sulfate and ATP) [Herrmann 2014]; malfunction (plants with the Bay allele of ATPS1 accumulate lower steady-state levels of ATPS1 transcript than those with the Sha allele, which leads to lower enzyme activity and, ultimately, the accumulation of sulfate. Examination of ATPS1 sequences of varieties Bay-0 and Shahdara identifying two deletions in the first intron and immediately downstream the gene in Bay-0 shared with multiple other Arabidopsis accessions. The average ATPS1 transcript levels are lower in these accessions than in those without the deletions, while sulfate levels are significantly higher. The contents of glutathione are not affected by the disruption of ATPS1 in Col-0 but are lower in Shahdara and both HIF004 lines compared with Bay-0 and the Col-0 genotypes) [Koprivova 2013]
Function in Arabidopsis thaliana: metabolism (ATP sulfurylase precedes adenosine 5'-phosphosulfate reductase in the sulfate assimilation pathway. The ATPS1 transcript variation is controlled in cis) [Koprivova 2013]; sulfate contents and genetic regulation of ATPS1 in different Arabidopsis thaliana genotypes, overview [Koprivova 2013]; physiological function (sulfate content in Arabidopsis thaliana is controlled by two genes encoding subsequent enzymes in the sulfate assimilation pathway but using different mechanisms, variation in amino acid sequence and variation in expression levels) [Koprivova 2013]; physiological function (upon expression in Medicago sativa, transgenic plants grow more efficiently compared with their non-transgenic counterparts under heavy metal stress conditions, with significant increase in shoot and root dry weight. Transgenic lines show higher levels of heavy metal accumulation in shoot and root tissues. The transgenic lines are fertile and do not exhibit any apparent morphological abnormality) [Kumar 2019]
Expression in Arabidopsis thaliana: ATP-S activity/expression can also be controlled/modulated by S-limitation1 (SLIM1), a transcription factor identical to ethylene-insensitive3-like (EIL3) transcription factor in Arabidopsis and the regulator of many S-deficiency responsive genes [Anjum 2015]; up-regulated (the enzyme responds to sulfate starvation, increased cadmium level, increased salinity, and infection by Phytopthora infestans and/or Botrytiscinerea, but not to increased light irradiation. S-depletion mediates regulation of ATP-S activity/expression. ATP-S isoforms can be differentially expressed by S-depletion, e.g. isozyme APS3, while isozyme APS2 is insensitive to S-depletion. Arabidopsis thaliana overexpressing or disruption in MYB51-gene shows alterations in ATP-S-transcript levels and activity. Transcription regulation of Arabidopsis thaliana APS genes by external factors, detailed overview) [Anjum 2015]; up-regulated (the enzyme responds to sulfate starvation, increased cadmium level, increased salinity, and infection by Phytopthora infestans and/or Botrytiscinerea, but not to increased light irradiation. S-depletion mediates regulation of ATP-S activity/expression. ATP-S isoforms can be differentially expressed by S-depletion, e.g. isozyme APS3, while isozyme APS2 is insentivie to S depletion. Expression of both ATPS1 and ATPS3 isoforms is controlled by all six GSs-related MYBTFs, namely MYB28, MYB29, and MYB76, MYB51, MYB34, and MYB122. Isozymes ATPS1 and ATPS3 are strongly associated with the control of synthesis of aliphatic and indolic GSs, respectively. Arabidopsis thaliana overexpressing or disruption in MYB51-gene shows alterations in ATP-S-transcript levels and activity. Transcription regulation of Arabidopsis thaliana APS genes by external factors, detailed overview) [Anjum 2015]; up-regulated (the enzyme responds to sulfate starvation, increased cadmium level, increased salinity, and infection by Phytopthora infestans and/or Botrytiscinerea, but not to increased light irradiation. S-depletion mediates regulation of ATP-S activity/expression. Transcription regulation of Arabidopsis thaliana APS genes by external factors, detailed overview) [Anjum 2015]; up-regulated (the enzyme responds to sulfate starvation, increased cadmium level, increased salinity, and infection by Phytopthorainfestans and/or Botrytiscinerea, but not to increased light irradiation. S-depletion-mediates regulation of ATP-S activity/expression. Expression of both ATPS1 and ATPS3 isoforms is controlled by all six GSs-related MYBTFs, namely MYB28, MYB29, and MYB76, MYB51, MYB34, and MYB122. Isozymes ATPS1 and ATPS3 are strongly associated with the control of synthesis of aliphatic and indolic GSs, respectively. Arabidopsis thaliana overexpressing or disruption in MYB51-gene shows alterations in ATP-S-transcript levels and activity. Transcription regulation of Arabidopsis thaliana APS genes by external factors, detailed overview) [Anjum 2015]
Localisation in Arabidopsis thaliana: chloroplast [Bohrer 2014, Herrmann 2014, Kumar 2019]; cytosol [Bohrer 2014]; isozyme ATPS2 is alternatively translated into two different isoforms that dually localize in plastids and cytosol in Arabidopsis thaliana. Molecular mechanisms differentiating sulfate assimilation pathways in plastids and cytosol in plants, overview [Bohrer 2014]; chloroplast (Arabidopsis thaliana has isozymes with N'-terminal extensions typical of plastid-transit-peptides) [Anjum 2015]; chloroplast (Arabidopsis thaliana has isozymes with N-terminal extensions typical of plastid-transit-peptides) [Anjum 2015]; chloroplast (isozyme ATPS2 is dually encoded in plastidic and cytosolic forms, where translational initiation at AUGMet1 and AUGMet52 or AUGMet58 produce ATPS2 in plastid and cytosol, respectively) [Anjum 2015]; cytosol (isozyme ATPS2 is dually encoded in plastidic and cytosolic forms, where translational initiation at AUGMet1 and AUGMet52 or AUGMet58 produce ATPS2 in plastid and cytosol, respectively) [Anjum 2015]; Arabidopsis thaliana has isozymes with N'-terminal extensions typical of plastid-transit-peptides [Anjum 2015]
Source tissue in Arabidopsis thaliana: epidermal cell [Bohrer 2014]; guard cell [Bohrer 2014]; parenchyma [Bohrer 2014]; vascular tissue [Bohrer 2014]; leaf [Kumar 2019]
Variants in Arabidopsis thaliana: M1L/M4L (site-directed mutagenesis, cytosolic localization of the mutant) [Bohrer 2014]; M1L/M4L/M52L (site-directed mutagenesis, cytosolic localization of the mutant) [Bohrer 2014]; M1L/M4L/M52L/M58 (site-directed mutagenesis, cytosolic localization of the mutant) [Bohrer 2014]; M1L/M4L/M58L (site-directed mutagenesis, cytosolic localization of the mutant) [Bohrer 2014]; M1L/M52L/M58L (site-directed mutagenesis, cytosolic localization of the mutant) [Bohrer 2014]; M4L/M52L/M58L (site-directed mutagenesis, chloroplastidic localization of the mutant) [Bohrer 2014]; M52L/M58L (site-directed mutagenesis, chloroplastidic localization of the mutant) [Bohrer 2014]; A144T/T150S (site-directed mutagenesis) [Herrmann 2014]; A337S (site-directed mutagenesis, shows activity unaltered to the wild-type enzyme) [Herrmann 2014]; E169A (site-directed mutagenesis, shows slightly reduced activity compared to the wild-type enzyme) [Herrmann 2014]; E312V (site-directed mutagenesis) [Herrmann 2014]; G342D (site-directed mutagenesis, shows reduced activity compared to the wild-type enzyme) [Herrmann 2014]; G56S (site-directed mutagenesis, a transit peptide mutant, shows slightly reduced activity compared to the wild-type enzyme) [Herrmann 2014]; K372R (site-directed mutagenesis, inactive mutant) [Herrmann 2014]; L122V (site-directed mutagenesis, shows slightly reduced activity compared to the wild-type enzyme) [Herrmann 2014]; N160K (site-directed mutagenesis, inactive mutant) [Herrmann 2014]; N202S (site-directed mutagenesis) [Herrmann 2014]; S166N (site-directed mutagenesis) [Herrmann 2014]; S9R (site-directed mutagenesis, a transit peptide mutant, inactive mutant) [Herrmann 2014]; T150S (site-directed mutagenesis, inactive mutant) [Herrmann 2014]; T198A (site-directed mutagenesis, shows activity similar to the wild-type enzyme) [Herrmann 2014]; V316F (site-directed mutagenesis, shows increased activity compared to the wild-type enzyme) [Herrmann 2014]; V43N (site-directed mutagenesis, a transit peptide mutant, shows activity similar to the wild-type enzyme) [Herrmann 2014]
pH optimum in Arabidopsis thaliana: 8 (assay at) [Herrmann 2014]
Temperature optimum in Arabidopsis thaliana: 25 °C (assay at) [Herrmann 2014]
Cloning in Arabidopsis thaliana: gene APS2 or At1g19920, Arabidopsis thaliana APS isozyme sequence comparisons, protoplast isolation and transfection of APS2, expression of GFP(S65T)-tagged enzyme under control of CaMV 35S promoter, the binary plasmids are transferred to Agrobacteriumtume faciens C58C1 GV3101 that are transformed by floral dip method into plants. Translationof ATPS2 mRNA starts at multiple sites, AUGMet1 and eitherAUGMet52 or AUGMet58, to produce the plastidic and the cytosolic ATPS2 isoforms, respectively, in Arabidopsis thaliana. The alternative translational initiation sites of ATPS2 are determined by expression of dual-luciferase-tagged fusion constructs of wild-type and mutant isozyme ATPS2 in Arabidopsis protoplasts. The translation of chloroplastic ATPS2 pre-protein can only be initiated from the AUGMet1 start codon [Bohrer 2014]; the four ATP-S genes ATPS1,-2,-3, and -4 have N-terminal extensions typ ical of plastid-transit peptides, and are located on different chromosomes [Anjum 2015]; the four ATP-S genes ATPS1,-2,-3, and -4 have N-terminal extensions typical of plastid-transit peptides, and are located on different chromosomes [Anjum 2015]; gene atps1 or At3g22890, examination of ATPS1 sequences of varieties Bay-0 and Shahdara identifying two deletions in the first intron and immediately downstream the gene in Bay-0 shared with multiple other Arabidopsis accessions. The average ATPS1 transcript levels are lower in these accessions than in those without the deletions, while sulfate levels are significantly higher [Koprivova 2013]
Names used in Arabidopsis thaliana: ATP sulfurylase [Bohrer 2014, Herrmann 2014, Koprivova 2013, Kumar 2019]; ATPS2 [Bohrer 2014]; ATP sulfurylase 1 [Anjum 2015]; ATP sulfurylase 2 [Anjum 2015]; ATP sulfurylase 3 [Anjum 2015]; ATP sulfurylase 4 [Anjum 2015]; ATP-S [Anjum 2015]; ATP-sulfurylase [Anjum 2015]; ATPS1 [Herrmann 2014, Koprivova 2013, Kumar 2019]; At3g22890 [Kumar 2019]

References:
[Yu 1989] Yu, M.; Martin, R.L.; Jain, S.; Chen, L.J.; Segel, I.H. Rat liver ATP-sulfurylase: purification, kinetic characterization, and interaction with arsenate, selenate, phosphate, and other inorganic oxyanions (1989), Arch. Biochem. Biophys., 269, 156-174.
[Peck 1974] Peck, H.D. Sulfation linked to ATP cleavage (1974), The Enzymes, 3rd. Ed. (Boyer, P. D. , ed. ), 10, 651-669.
[Renosto 1990] Renosto, F.; Martin, R.L.; Wailes, L.M.; Daley, L.A.; Segel, I.H. Regulation of inorganic sulfate activation in filamentous fungi. Allosteric inhibition of ATP sulfurylase by 3-phosphoadenosine-5-phosphosulfate (1990), J. Biol. Chem., 265, 10300-10308.
[Burnell 1978] Burnell, J.N.; Roy, A.B. Purification and properties of the ATP sulphurylase of rat liver (1978), Biochim. Biophys. Acta, 527, 239-248.
[Geller 1987] Geller, D.H.; Henry, J.G.; Belch, J.; Schwartz, N.B. Co-purification and characterization of ATP-sulfurylase and adenosine-5-phosphosulfate kinase from rat chondrosarcoma (1987), J. Biol. Chem., 262, 7374-7382.
[Shaw 1972] Shaw, W.H.; Anderson, J.W. Purification, properties and substrate specificity of adenosine triphosphate sulphurylase from spinach leaf tissue (1972), Biochem. J., 127, 237-247.
[Renosto 1993] Renosto, F.; Patel, H.C.; Martin, R.L.; Thomassian, C.; Zimmerman, G.; Segel, I.H. ATP sulfurylase from higher plants: kinetic and structural characterization of the chloroplast and cytosol enzymes from spinach leaf (1993), Arch. Biochem. Biophys., 307, 272-285.
[Bohrer 2014] Bohrer, A.S.; Yoshimoto, N.; Sekiguchi, A.; Rykulski, N.; Saito, K.; Takahashi, H. Alternative translational initiation of ATP sulfurylase underlying dual localization of sulfate assimilation pathways in plastids and cytosol in Arabidopsis thaliana (2014), Front. Plant Sci., 5, 750.
[Anjum 2015] Anjum, N.A.; Gill, R.; Kaushik, M.; Hasanuzzaman, M.; Pereira, E.; Ahmad, I.; Tuteja, N.; Gill, S.S. ATP-sulfurylase, sulfur-compounds, and plant stress tolerance (2015), Front. Plant Sci., 6, 210.
[Herrmann 2014] Herrmann, J.; Ravilious, G.E.; McKinney, S.E.; Westfall, C.S.; Lee, S.G.; Baraniecka, P.; Giovannetti, M.; Kopriva, S.; Krishnan, H.B.; Jez, J.M. Structure and mechanism of soybean ATP sulfurylase and the committed step in plant sulfur assimilation (2014), J. Biol. Chem., 289, 10919-10929.
[Koprivova 2013] Koprivova, A.; Giovannetti, M.; Baraniecka, P.; Lee, B.R.; Grondin, C.; Loudet, O.; Kopriva, S. Natural variation in the ATPS1 isoform of ATP sulfurylase contributes to the control of sulfate levels in Arabidopsis (2013), Plant Physiol., 163, 1133-1141.
[Kumar 2019] Kumar, V.; AlMomin, S.; Al-Shatti, A.; Al-Aqeel, H.; Al-Salameen, F.; Shajan, A.B.; Nair, S.M. Enhancement of heavy metal tolerance and accumulation efficiency by expressing Arabidopsis ATP sulfurylase gene in alfalfa (2019), Int. J. Phytoremediation, 21, 1112-1121 .